srb4 regulon
Schizosaccharomyces pombe, Gene Ontology annotations (PomBase)

Regulator gene: SPBC31F10.04c, mediator complex subunit Med17

Activated targets (1):
- mcs6 (SPBC19F8.07), transcription factor TFIIH associated cyclin-dependent protein kinase Mcs6: target of transcription coactivator activity, direct assay, during or as part of positive regulation of transcription initiation by RNA polymerase II, PMID 10625684
